LGALS1: innate immunity interactions
Curated in InnateDB. Organism: Homo sapiens.

CD2 interacts with LGALS1 (physical association). pull down, T cell, T-lymphocyte cell line, PMID 10642604; affinity chromatography technology, PMID 10642604
CD4 interacts with LGALS1 (physical association). pull down, T cell, acute lymphoblastic leukemia cell line, PMID 10490978; affinity chromatography technology, PMID 10490978
Complex of 4 interactors (physical association). coimmunoprecipitation, epithelial cell, cervical cancer cell line, PMID 11522829
GTF2I interacts with LGALS1 (physical association). pull down, epithelial cell, cervical cancer cell line, PMID 18662664; affinity chromatography technology, PMID 18662664
LGALS1 interacts with CD3E (physical association). pull down, T cell, T-lymphocyte cell line, PMID 10642604
LGALS1 interacts with CD7 (physical association). coimmunoprecipitation, T cell, acute lymphoblastic leukemia cell line, PMID 10490978; affinity chromatography technology, PMID 10490978
LGALS1 interacts with FAS (physical association). pull down, T cell, T-lymphocyte cell line, PMID 18288482
LGALS1 interacts with GEMIN4 (physical association). two hybrid, PMID 11522829
LGALS1 interacts with IL7R (physical association). anti bait coimmunoprecipitation, CD4-positive helper T cell, PMID 20167604
LGALS1 interacts with ITGB1 (physical association). cross-linking study, vascular associated smooth muscle cell, PMID 14550305
LGALS1 interacts with LGALS3BP (physical association). solid phase assay, PMID 11146440
LGALS1 interacts with POU2AF1 (physical association). coimmunoprecipitation, lymphocyte, Burkitt lymphoma cell line, PMID 16565088
LGALS1 interacts with PTPRB (physical association). cross-linking study, epithelial cell, neuroblastoma cell line, PMID 18838383
LGALS1 interacts with PTPRC (physical association). cross-linking study, dendritic cell, monocyte-derived dendritic cell, PMID 19635795; coimmunoprecipitation, T cell, acute lymphoblastic leukemia cell line, PMID 10490978; affinity chromatography technology, PMID 10490978
LGALS1 physically associates with LGALS1 (physical association). pull down, PMID 12527107
MUC16 interacts with LGALS1 (physical association). pull down, epithelial cell, cervical cancer cell line, PMID 12615972; affinity chromatography technology, PMID 12615972
SPN interacts with LGALS1 (physical association). cross-linking study, dendritic cell, monocyte-derived dendritic cell, PMID 19635795; coimmunoprecipitation, T cell, acute lymphoblastic leukemia cell line, PMID 10490978; surface plasmon resonance, PMID 17015718; affinity chromatography technology, PMID 10490978